One subsystem of Sco-GEM, a genome-scale metabolic model of Streptomyces coelicolor A3(2): 3 reactions and 3 genes.
The model file names no subsystems; reactions are grouped by the subsystem or pathway that their identifiers have in BiGG, VMH, KEGG or MetaCyc, so a group may be only a fragment of its pathway.

1. 5-dehydro-4-deoxyglucarate dehydratase, EC 4.2.1.41
   5-Dehydro-4-deoxy-D-glucarate + H+ → 2,5-Dioxopentanoate + CO2 + H2O  (cytoplasm)
   Genes: SCI7.13c [SCO1895] or SCC77.10c [SCO2543]

2. formamidase, EC 3.5.1.49
   Formamide + H2O → Formate + Ammonium  (cytoplasm)

3. glucose 1-dehydrogenase, EC 1.1.1.47
   D-Glucose + Nicotinamide adenine dinucleotide → D-Glucono-1,5-lactone + H+ + Nicotinamide adenine dinucleotide - reduced  (cytoplasm)
   Genes: 2SCG61.17c [SCO1335]

Genes: SCI7.13c, SCC77.10c, 2SCG61.17c

Subsystem: Carbohydrates and related molecules